MNXR203223: polyprenol dehydrogenase [NAD(P)H]

Reaction: a di-trans,poly-cis-dolichol (MNXM1560868) + NADP(+) (MNXM5) = a di-trans,poly-cis-dolichal (MNXM1560894) + NADPH (MNXM738702)
Not balanced or not checked.
Compounds:
- a di-trans,poly-cis-dolichol (MNXM1560868; rheaP:19495)
- NADP(+) (MNXM5; chebi:58349), C21H25N7O17P3, charge -3, SMILES NC(=O)C1=CC=C[N+]([C@@H]2O[C@H](COP(=O)([O-])OP(=O)([O-])OC[C@H]3O[C@@H](N4C=NC5=C4N=CN=C5N)[C@H](OP(=O)([O-])[O-])[C@@H]3O)[C@@H](O)[C@H]2O)=C1
- a di-trans,poly-cis-dolichal (MNXM1560894; rheaP:19537)
- NADPH (MNXM738702; chebi:57783), C21H26N7O17P3, charge -4, SMILES NC(=O)C1=CN([C@@H]2O[C@H](COP(=O)([O-])OP(=O)([O-])OC[C@H]3O[C@@H](N4C=NC5=C4N=CN=C5N)[C@H](OP(=O)([O-])[O-])[C@@H]3O)[C@@H](O)[C@H]2O)C=CC1
EC numbers: 1.1.1.441 (polyprenol dehydrogenase [NAD(P)H])

The same reaction in each source database:
- Rhea 80731: a di-trans,poly-cis-dolichol + NADP(+) = a di-trans,poly-cis-dolichal + NADPH + H(+)
